Escherichia_coli_MG1655_HMOs (BioModels MODEL2405300001): Pentose phosphate pathway
Organism: Escherichia coli
15 reactions and 18 genes.
The model assigns no subsystems; reactions are grouped by the KEGG pathway of their KEGG reaction, so a group may be only a fragment of its pathway.

- 2-Dehydro-D-gluconate + ATP + 2 H+ => 6-Phospho-2-dehydro-D-gluconate + ADP in the cytosol. Dehydrogluconokinase (EC 2.7.1.13), encoded by NP_416286.4.
- 6-Phospho-2-dehydro-D-gluconate + NADPH <=> 6-Phospho-D-gluconate + 2 H+ + NADP+ in the cytosol. Phosphogluconate 2 dehydrogenase (EC 1.1.1.43), no gene assigned.
- 6-Phospho-D-gluconate => 2-Dehydro-3-deoxy-D-gluconate 6-phosphate + H2O in the cytosol. 6-phosphogluconate dehydratase (EC 4.2.1.12), encoded by NP_416365.1.
- 2-Dehydro-3-deoxy-D-gluconate 6-phosphate => Glyceraldehyde 3-phosphate + Pyruvate in the cytosol. 2-dehydro-3-deoxy-phosphogluconate aldolase (EC 4.1.2.14, 4.1.2.55), encoded by NP_416364.1.
- Glyceraldehyde 3-phosphate + Sedoheptulose 7-phosphate <=> D-Erythrose 4-phosphate + D-Fructose 6-phosphate in the cytosol. Transaldolase (EC 2.2.1.2), encoded by NP_414549.1 or NP_416959.1.
- D-Erythrose 4-phosphate + D-Xylulose 5-phosphate <=> D-Fructose 6-phosphate + Glyceraldehyde 3-phosphate in the cytosol. Transketolase (EC 2.2.1.1), encoded by NP_416960.1 or YP_026188.1.
- 6-Phospho-D-gluconate + NADP+ => CO2 + NADPH + D-Ribulose 5-phosphate in the cytosol. Phosphogluconate dehydrogenase (EC 1.1.1.351, 1.1.1.44), encoded by NP_416533.1.
- D-Ribulose 5-phosphate <=> D-Xylulose 5-phosphate in the cytosol. Ribulose 5-phosphate 3-epimerase (EC 5.1.3.1), encoded by NP_417845.1 or NP_418721.1.
- 2-Dehydro-3-deoxy-D-gluconate + ATP => 2-Dehydro-3-deoxy-D-gluconate 6-phosphate + ADP + H+ in the cytosol. 2-dehydro-3-deoxygluconokinase (EC 2.7.1.178, 2.7.1.45), encoded by NP_416286.4 or NP_417983.2.
- ATP + Deoxyribose => 2-Deoxy-D-ribose 5-phosphate + ADP + H+ in the cytosol. Deoxyribokinase (EC 2.7.1.15), no gene assigned.
- 2-Deoxy-D-ribose 5-phosphate => Acetaldehyde + Glyceraldehyde 3-phosphate in the cytosol. Deoxyribose-phosphate aldolase (EC 4.1.2.4), encoded by NP_418798.1.
- 2-Deoxy-D-ribose 1-phosphate <=> 2-Deoxy-D-ribose 5-phosphate in the cytosol. Phosphopentomutase 2 (deoxyribose) (EC 5.4.2.7), encoded by NP_418800.1.
- ATP + (R)-Glycerate => D-Glycerate 2-phosphate + ADP + H+ in the cytosol. Glycerate kinase (EC 2.7.1.165, 2.7.1.31), encoded by NP_417593.4.
- ATP + D-Gluconate => 6-Phospho-D-gluconate + ADP + H+ in the cytosol. Gluconokinase (EC 2.7.1.12), encoded by NP_417894.2 or NP_418689.1.
- 6-phospho-D-glucono-1,5-lactone + H2O => 6-Phospho-D-gluconate + H+ in the cytosol. 6-phosphogluconolactonase (EC 3.1.1.31), encoded by NP_415288.1 or YP_026242.1.

Genes: NP_416286.4, NP_417983.2, NP_418798.1, NP_416364.1, NP_416365.1, NP_417593.4, NP_416533.1, NP_417894.2, NP_418689.1, NP_415288.1, YP_026242.1, NP_418800.1, NP_417845.1, NP_418721.1, NP_414549.1, NP_416959.1, NP_416960.1, YP_026188.1